Estradiol (part 33 of 36)
Homo sapiens, Comparative Toxicogenomics Database, MeSH D004958

- Raloxifene Hydrochloride inhibits the reaction [Estradiol results in increased cellular metabolic process], in MCF-7 Cells (PMID 22476901)
- [trichostatin A co-treated with Raloxifene Hydrochloride] inhibits the reaction [Estradiol results in increased cellular metabolic process], in MCF-7 Cells (PMID 22476901)
- trichostatin A inhibits the reaction [Estradiol results in increased cellular metabolic process], in MCF-7 Cells (PMID 22476901)
- TXNIP protein inhibits the reaction [Estradiol inhibits the reaction [amyloid beta-protein (1-42) results in decreased cellular metabolic process]], in Neurons, Cell Line, Tumor (PMID 34318539)
- TXNIP protein inhibits the reaction [Estradiol inhibits the reaction [APP protein results in decreased cellular metabolic process]], in Neurons, Cell Line, Tumor (PMID 34318539)
- 4-((4-hydroxyphenylimino)methyl)benzene-1,2-diol inhibits the reaction [Estradiol results in increased cellular response to DNA damage stimulus], in Breast, Cell Line (PMID 28960787)
- 4-(E)-((p-tolylimino)-methylbenzene-1,2-diol) inhibits the reaction [Estradiol results in increased cellular response to DNA damage stimulus], in Breast, Cell Line (PMID 28960787)
- Estradiol results in increased cellular response to DNA damage stimulus, in Breast, Epithelial Cells, Cell Line (PMID 23492819)
- Estradiol results in increased cellular response to DNA damage stimulus, in Breast, Cell Line, Tumor (PMID 24894866)
- Estradiol results in increased cellular response to DNA damage stimulus, in Breast, Cell Line (PMID 28960787)
- Estradiol results in increased cellular response to DNA damage stimulus, in Mammary Glands, Human, Cell Line, Tumor (PMID 31939680)
- MIR93 mutant form inhibits the reaction [Estradiol results in increased cellular response to DNA damage stimulus], in Breast, Epithelial Cells, Cell Line (PMID 23492819)
- Resveratrol inhibits the reaction [Estradiol results in increased cellular response to DNA damage stimulus], in Breast, Cell Line (PMID 28960787)
- Estradiol inhibits the reaction [Hydrogen Peroxide results in increased cellular senescence], in Granulosa Cells, Cell Line, Tumor (PMID 36567042)
- Estradiol inhibits the reaction [[Hydrogen Peroxide results in increased cellular senescence] which results in increased expression of GLB1 protein], in Granulosa Cells, Cell Line, Tumor (PMID 36567042)
- Estradiol results in decreased cellular senescence, in Human Umbilical Vein Endothelial Cells, Cells, Cultured (PMID 17075048)
- Fulvestrant inhibits the reaction [Estradiol results in decreased cellular senescence], in Human Umbilical Vein Endothelial Cells, Cells, Cultured (PMID 17075048)
- 4-(6-bromo-1,3-benzodioxol-5-yl)-3a,4,5,9b-3H-cyclopenta(c)quinoline inhibits the reaction [Estradiol results in increased centrosome duplication], in HCT116 Cells (PMID 36384894)
- 4-(6-bromo-1,3-benzodioxol-5-yl)-3a,4,5,9b-3H-cyclopenta(c)quinoline inhibits the reaction [Estradiol results in increased centrosome duplication], in Colon, Cell Line (PMID 36384894)
- 4-(6-bromo-1,3-benzodioxol-5-yl)-3a,4,5,9b-3H-cyclopenta(c)quinoline inhibits the reaction [Estradiol results in increased centrosome duplication], in Colon, Cell Line, Tumor (PMID 36384894)
- Estradiol results in increased centrosome duplication, in HCT116 Cells (PMID 36384894)
- Estradiol results in increased centrosome duplication, in Colon, Cell Line (PMID 36384894)
- Estradiol results in increased centrosome duplication, in Colon, Cell Line, Tumor (PMID 36384894)
- G36 compound inhibits the reaction [Estradiol results in increased centrosome duplication], in HCT116 Cells (PMID 36384894)
- G36 compound inhibits the reaction [Estradiol results in increased centrosome duplication], in Colon, Cell Line (PMID 36384894)
- GPER1 protein affects the reaction [Estradiol results in increased centrosome duplication], in HCT116 Cells (PMID 36384894)
- GPER1 protein affects the reaction [Estradiol results in increased centrosome duplication], in Colon, Cell Line (PMID 36384894)
- GPER1 protein affects the reaction [Estradiol results in increased centrosome duplication], in Colon, Cell Line, Tumor (PMID 36384894)
- PLK4 protein affects the reaction [Estradiol results in increased centrosome duplication], in HCT116 Cells (PMID 36384894)
- Estradiol inhibits the reaction [APP protein modified form results in decreased chloride transmembrane transporter activity], in Hippocampus, Neurons, Cells, Cultured (PMID 12527479)
- Fulvestrant inhibits the reaction [Estradiol inhibits the reaction [APP protein modified form results in decreased chloride transmembrane transporter activity]], in Hippocampus, Neurons, Cells, Cultured (PMID 12527479)
- KN 62 inhibits the reaction [Estradiol inhibits the reaction [APP protein modified form results in decreased chloride transmembrane transporter activity]], in Hippocampus, Neurons, Cells, Cultured (PMID 12527479)
- KT 5823 inhibits the reaction [Estradiol inhibits the reaction [APP protein modified form results in decreased chloride transmembrane transporter activity]], in Hippocampus, Neurons, Cells, Cultured (PMID 12527479)
- Quercetin inhibits the reaction [Estradiol inhibits the reaction [APP protein modified form results in decreased chloride transmembrane transporter activity]], in Hippocampus, Neurons, Cells, Cultured (PMID 12527479)
- Wortmannin inhibits the reaction [Estradiol inhibits the reaction [APP protein modified form results in decreased chloride transmembrane transporter activity]], in Hippocampus, Neurons, Cells, Cultured (PMID 12527479)
- Benzo(a)pyrene inhibits the reaction [Estradiol inhibits the reaction [[Oleic Acid affects cholesterol metabolic process] which results in increased abundance of Cholesterol]], in Hep G2 Cells (PMID 31730885)
- Estradiol inhibits the reaction [[Oleic Acid affects cholesterol metabolic process] which results in increased abundance of Cholesterol], in Hep G2 Cells (PMID 31730885)
- AM 251 inhibits the reaction [anandamide inhibits the reaction [[[Medroxyprogesterone Acetate co-treated with Estradiol co-treated with 8-Bromo Cyclic Adenosine Monophosphate] results in increased decidualization] which results in increased expression of PTGS2 protein]], in Endometrium, Stromal Cells, Cell Line, Transformed (PMID 26945481)
- AM 281 inhibits the reaction [anandamide inhibits the reaction [[[Medroxyprogesterone Acetate co-treated with Estradiol co-treated with 8-Bromo Cyclic Adenosine Monophosphate] results in increased decidualization] which results in increased expression of PTGS2 protein]], in Endometrium, Stromal Cells, Cell Line, Transformed (PMID 26945481)
- anandamide inhibits the reaction [[[Medroxyprogesterone Acetate co-treated with Estradiol co-treated with 8-Bromo Cyclic Adenosine Monophosphate] results in increased decidualization] which results in increased expression of PTGS2 protein], in Endometrium, Stromal Cells, Cell Line, Transformed (PMID 26945481)
- anandamide inhibits the reaction [[[Medroxyprogesterone Acetate co-treated with Estradiol co-treated with 8-Bromo Cyclic Adenosine Monophosphate] results in increased decidualization] which results in increased secretion of IGFBP1 protein], in Endometrium, Stromal Cells, Cell Line, Transformed (PMID 26945481)
- anandamide inhibits the reaction [[[Medroxyprogesterone Acetate co-treated with Estradiol co-treated with Cyclic AMP] results in increased decidualization] which results in increased expression of PTGS2 protein], in Decidua, Fibroblasts, Cells, Cultured (PMID 26945481)
- anandamide inhibits the reaction [[[Medroxyprogesterone Acetate co-treated with Estradiol co-treated with Cyclic AMP] results in increased decidualization] which results in increased secretion of IGFBP1 protein], in Decidua, Fibroblasts, Cells, Cultured (PMID 26945481)
- Cannabidiol inhibits the reaction [[Medroxyprogesterone Acetate co-treated with Estradiol co-treated with Colforsin] results in increased decidualization], in Endometrium, Stromal Cells, Cells (PMID 31154070)
- Cannabinol inhibits the reaction [[Medroxyprogesterone Acetate co-treated with Estradiol co-treated with Colforsin] results in increased decidualization], in Endometrium, Stromal Cells, Cells (PMID 31154070)
- [Cyclic AMP co-treated with Estradiol co-treated with Progesterone] results in increased decidualization, in Endometrium, Stromal Cells, Cells, Cultured (PMID 32446389)
- Dronabinol inhibits the reaction [[Medroxyprogesterone Acetate co-treated with Estradiol co-treated with Colforsin] results in increased decidualization], in Endometrium, Stromal Cells, Cells (PMID 31154070)
- [Medroxyprogesterone Acetate co-treated with Estradiol co-treated with 8-Bromo Cyclic Adenosine Monophosphate] results in increased decidualization, in Endometrium, Stromal Cells, Cell Line, Transformed (PMID 26945481)
- [[Medroxyprogesterone Acetate co-treated with Estradiol co-treated with 8-Bromo Cyclic Adenosine Monophosphate] results in increased decidualization] which results in decreased abundance of anandamide, in Endometrium, Stromal Cells, Cell Line, Transformed (PMID 26945481)
- [[Medroxyprogesterone Acetate co-treated with Estradiol co-treated with 8-Bromo Cyclic Adenosine Monophosphate] results in increased decidualization] which results in increased expression of PTGS2 protein, in Endometrium, Stromal Cells, Cell Line, Transformed (PMID 26945481)
- [[Medroxyprogesterone Acetate co-treated with Estradiol co-treated with 8-Bromo Cyclic Adenosine Monophosphate] results in increased decidualization] which results in increased prostaglandin secretion, in Endometrium, Stromal Cells, Cell Line, Transformed (PMID 26945481)
- [[[Medroxyprogesterone Acetate co-treated with Estradiol co-treated with 8-Bromo Cyclic Adenosine Monophosphate] results in increased decidualization] which results in increased prostaglandin secretion] which results in increased secretion of Dinoprostone, in Endometrium, Stromal Cells, Cell Line, Transformed (PMID 26945481)
- [[Medroxyprogesterone Acetate co-treated with Estradiol co-treated with 8-Bromo Cyclic Adenosine Monophosphate] results in increased decidualization] which results in increased secretion of IGFBP1 protein, in Endometrium, Stromal Cells, Cell Line, Transformed (PMID 26945481)
- [Medroxyprogesterone Acetate co-treated with Estradiol co-treated with Colforsin] results in increased decidualization, in Endometrium, Stromal Cells, Cells (PMID 31154070)
- [Medroxyprogesterone Acetate co-treated with Estradiol co-treated with Cyclic AMP] results in increased decidualization, in Decidua, Fibroblasts, Cells, Cultured (PMID 26945481)
- [[Medroxyprogesterone Acetate co-treated with Estradiol co-treated with Cyclic AMP] results in increased decidualization] which results in decreased abundance of anandamide, in Decidua, Fibroblasts, Cells, Cultured (PMID 26945481)
- [[Medroxyprogesterone Acetate co-treated with Estradiol co-treated with Cyclic AMP] results in increased decidualization] which results in increased expression of PTGS2 protein, in Decidua, Fibroblasts, Cells, Cultured (PMID 26945481)
- [[Medroxyprogesterone Acetate co-treated with Estradiol co-treated with Cyclic AMP] results in increased decidualization] which results in increased prostaglandin secretion, in Decidua, Fibroblasts, Cells, Cultured (PMID 26945481)
- [[[Medroxyprogesterone Acetate co-treated with Estradiol co-treated with Cyclic AMP] results in increased decidualization] which results in increased prostaglandin secretion] which results in increased secretion of Dinoprostone, in Decidua, Fibroblasts, Cells, Cultured (PMID 26945481)
- [[Medroxyprogesterone Acetate co-treated with Estradiol co-treated with Cyclic AMP] results in increased decidualization] which results in increased secretion of IGFBP1 protein, in Decidua, Fibroblasts, Cells, Cultured (PMID 26945481)
- Estradiol inhibits the reaction [[Hydrogen Peroxide results in increased detection of oxidative stress] which results in increased abundance of Malondialdehyde], in Granulosa Cells, Cell Line, Tumor (PMID 36567042)
- Estradiol inhibits the reaction [[Hydrogen Peroxide results in increased detection of oxidative stress] which results in increased abundance of Reactive Oxygen Species], in Granulosa Cells, Cell Line, Tumor, Intracellular Space (PMID 36567042)
- Estradiol affects DNA methylation on cytosine within a CG sequence, in Prostate, Epithelial Cells, Cell Line, Transformed (PMID 35747940)
- [Estradiol affects DNA methylation on cytosine within a CG sequence] which results in increased methylation of MBD4 promoter, in Prostate, Epithelial Cells, Cell Line, Transformed (PMID 35747940)
- [Estradiol co-treated with [sodium arsenite results in increased abundance of Arsenic]] affects DNA methylation on cytosine within a CG sequence, in Prostate, Epithelial Cells, Cell Line, Transformed (PMID 35747940)
- [[Estradiol co-treated with [sodium arsenite results in increased abundance of Arsenic]] affects DNA methylation on cytosine within a CG sequence] which results in increased methylation of MBD4 promoter, in Prostate, Epithelial Cells, Cell Line, Transformed (PMID 35747940)
- Estradiol results in increased DNA-methyltransferase activity, in MCF-7 Cells (PMID 30684530)
- sulforaphane inhibits the reaction [Estradiol results in increased DNA-methyltransferase activity], in MCF-7 Cells (PMID 30684530)
- Estradiol results in increased dopamine secretion, in Embryo, Mammalian, Dopaminergic Neurons (PMID 27271280)
- [Acetaminophen results in decreased estradiol secretion] which results in decreased secretion of and results in decreased abundance of Estradiol, in Placenta, Cell Line, Tumor (PMID 33098425)
- [Androstenedione affects estradiol secretion] which results in increased secretion of Estradiol, in Granulosa Cells, Cell Line, Transformed (PMID 34311058)
- Cannabidiol inhibits the reaction [[[Medroxyprogesterone Acetate co-treated with Cyclic AMP] affects estradiol secretion] which results in increased secretion of Estradiol], in Decidua, Stromal Cells (PMID 31953017)
- [Dronabinol results in increased estradiol secretion] which results in increased secretion of Estradiol, in Trophoblasts, Cell Line, Tumor (PMID 32647869)
- [Estrogens, Conjugated (USP) results in increased abundance of Estradiol] which results in increased estradiol secretion, in Hep G2 Cells (PMID 31217279)
- [Estrogens, Conjugated (USP) results in increased abundance of Estradiol] which results in increased estradiol secretion, in Hepatocytes, Cells, Cultured (PMID 31217279)
- irosustat inhibits the reaction [Lipopolysaccharides promotes the reaction [[Estrogens, Conjugated (USP) results in increased abundance of Estradiol] which results in increased estradiol secretion]], in Hepatocytes, Cells, Cultured (PMID 31217279)
- Lipopolysaccharides promotes the reaction [[Estrogens, Conjugated (USP) results in increased abundance of Estradiol] which results in increased estradiol secretion], in Hepatocytes, Cells, Cultured (PMID 31217279)
- [[Medroxyprogesterone Acetate co-treated with Cyclic AMP] affects estradiol secretion] which results in increased secretion of Estradiol, in Decidua, Stromal Cells (PMID 31953017)
- [methylparaben affects estradiol secretion] which results in increased secretion of Estradiol, in MCF-7 Cells (PMID 35174924)
- [[Parabens results in increased abundance of propylparaben] which results in decreased estradiol secretion] which results in decreased abundance of Estradiol, in Serum (PMID 32122340)
- [[Phthalic Acids results in increased abundance of Diethylhexyl Phthalate] which results in increased estradiol secretion] which results in increased abundance of Estradiol, in Serum (PMID 28637469)
- [[Phthalic Acids results in increased abundance of monoethyl phthalate] which results in decreased estradiol secretion] which results in decreased abundance of Estradiol, in Serum (PMID 28637469)
- [Sodium Fluoride results in decreased estradiol secretion] which results in decreased secretion of and results in decreased abundance of Estradiol, in Granulosa Cells, Cell Line, Tumor (PMID 38342390)
- STF-31 inhibits the reaction [[Androstenedione affects estradiol secretion] which results in increased secretion of Estradiol], in Granulosa Cells, Cell Line, Transformed (PMID 34311058)
- [bisphenol A results in decreased estrogen biosynthetic process] which results in decreased abundance of Estradiol, in Placenta, Cell Line (PMID 31374317)
- [Fingolimod Hydrochloride affects estrogen biosynthetic process] which results in decreased secretion of Estradiol, in Prostate, Cell Line, Tumor (PMID 29654831)
- [[Ketoconazole co-treated with bisphenol A] results in increased estrogen biosynthetic process] which results in increased secretion of Estradiol, in Adrenal Glands, Cell Line, Tumor (PMID 31352099)
- [Nicotine results in decreased estrogen biosynthetic process] which results in decreased abundance of Estradiol, in Ovary, Granulosa Cells, Cell Line, Tumor (PMID 30959089)
- Vecuronium Bromide inhibits the reaction [[Nicotine results in decreased estrogen biosynthetic process] which results in decreased abundance of Estradiol], in Ovary, Granulosa Cells, Cell Line, Tumor (PMID 30959089)
- [2-ethylhexyldiphenylphosphate affects estrogen metabolic process] which results in decreased abundance of Estradiol, in Trophoblasts, Organoids (PMID 35503735)
- [6-prenylnaringenin co-treated with Estradiol] affects estrogen metabolic process, in MCF-7 Cells (PMID 32986415)
- [[6-prenylnaringenin co-treated with Estradiol] affects estrogen metabolic process] which results in increased abundance of 2-methoxyestrone, in MCF-7 Cells (PMID 32986415)
- Atrazine inhibits the reaction [[FSHB protein affects estrogen metabolic process] which results in increased abundance of Estradiol], in Cumulus Cells, Cells, Cultured (PMID 28859905)
- [bisphenol A affects estrogen metabolic process] which results in increased abundance of Estradiol, in Trophoblasts, Cell Line (PMID 34537452)
- [bisphenol A affects estrogen metabolic process] which results in increased abundance of Estradiol, in Adrenal Cortex, Cell Line, Tumor (PMID 33753083)
- [[bisphenol A co-treated with 2,4,5,2',4',5'-hexachlorobiphenyl co-treated with Benzo(a)pyrene co-treated with perfluorooctane sulfonic acid] affects estrogen metabolic process] which results in decreased abundance of Estradiol, in Granulosa Cells, Cell Line (PMID 34929288)
- [bisphenol F affects estrogen metabolic process] which results in increased abundance of Estradiol, in Adrenal Cortex, Cell Line, Tumor (PMID 33753083)
- [bisphenol S affects estrogen metabolic process] which results in increased abundance of Estradiol, in Adrenal Cortex, Cell Line, Tumor (PMID 33753083)
- [[Cadmium Chloride results in increased abundance of Cadmium] which affects estrogen metabolic process] which results in increased secretion of Estradiol, in Human Umbilical Vein Endothelial Cells (PMID 30478740)
- [Colforsin affects estrogen metabolic process] which results in increased abundance of Estradiol, in Adrenal Cortex, Cell Line, Tumor (PMID 37551828)
- [Copper affects estrogen metabolic process] which affects the abundance of Estradiol, in Granulosa Cells, Cells, Cultured (PMID 34871762)
- Copper inhibits the reaction [[FSHB protein affects estrogen metabolic process] which results in increased abundance of Estradiol], in Granulosa Cells, Cells, Cultured (PMID 34871762)
- Copper promotes the reaction [[[FSH-BI protein, human analog co-treated with FSHB protein] affects estrogen metabolic process] which results in decreased abundance of Estradiol], in Granulosa Cells (PMID 34871762)
- [[FSH-BI protein, human analog co-treated with FSHB protein] affects estrogen metabolic process] which results in decreased abundance of Estradiol, in Granulosa Cells (PMID 34871762)
- [FSHB protein affects estrogen metabolic process] which results in increased abundance of Estradiol, in Cumulus Cells, Cells, Cultured (PMID 28859905)
- [FSHB protein affects estrogen metabolic process] which results in increased abundance of Estradiol, in Granulosa Cells, Cells, Cultured (PMID 34871762)
- Fulvestrant inhibits the reaction [[bisphenol A affects estrogen metabolic process] which results in increased abundance of Estradiol], in Trophoblasts, Cell Line (PMID 34537452)
- [Plant Extracts co-treated with Estradiol] affects estrogen metabolic process, in MCF-7 Cells (PMID 32986415)
- [[Plant Extracts co-treated with Estradiol] affects estrogen metabolic process] which results in increased abundance of 2-methoxyestrone, in MCF-7 Cells (PMID 32986415)
- [prochloraz affects estrogen metabolic process] which results in decreased abundance of Estradiol, in Adrenal Cortex, Cell Line, Tumor (PMID 37551828)
- [Sodium Fluoride affects estrogen metabolic process] which results in decreased secretion of and results in decreased abundance of Estradiol, in Granulosa Cells, Cell Line, Tumor (PMID 38342390)
- [Tetrachlorodibenzodioxin co-treated with Estradiol] affects estrogen metabolic process, in MCF-7 Cells (PMID 32986415)
- [[Tetrachlorodibenzodioxin co-treated with Estradiol] affects estrogen metabolic process] which results in increased abundance of 2-methoxyestrone, in MCF-7 Cells (PMID 32986415)
- [[Tetrachlorodibenzodioxin co-treated with Estradiol] affects estrogen metabolic process] which results in increased abundance of 4-hydroxyestrone-4-methyl ether, in MCF-7 Cells (PMID 32986415)
- [Arsenic affects estrogen secretion] which results in decreased secretion of Estradiol, in Granulosa Cells, Cells, Cultured, Extracellular Fluid (PMID 36068745)
- [bisphenol A affects estrogen secretion] which results in decreased secretion of Estradiol, in Granulosa Cells, Cell Line, Tumor (PMID 33258555)
- [bisphenol AF affects estrogen secretion] which results in decreased secretion of Estradiol, in Granulosa Cells, Cells, Cultured (PMID 37182577)
- [bisphenol B affects estrogen secretion] which results in decreased secretion of Estradiol, in Granulosa Cells, Cells, Cultured (PMID 37182577)
- [Chlorpyrifos affects estrogen secretion] which results in increased secretion of Estradiol, in MCF-7 Cells, Extracellular Fluid (PMID 35457321)
- [Chlorpyrifos affects estrogen secretion] which results in increased secretion of Estradiol, in Breast, Cell Line, Tumor, Extracellular Fluid (PMID 35457321)
- [Copper results in increased estrogen secretion] which results in increased secretion of and results in increased abundance of Estradiol, in Ovary, Granulosa Cells, Cells, Cultured (PMID 30641075)
- [FGFR3 protein affects estrogen secretion] which results in increased secretion of Estradiol, in Lung, Cell Line, Tumor (PMID 38517198)
- [Gefitinib affects estrogen secretion] which results in decreased secretion of Estradiol, in Lung, Cell Line, Tumor (PMID 38517198)
- [glabrene affects estrogen secretion] which results in decreased secretion of Estradiol, in Lung, Cell Line, Tumor (PMID 38517198)
- glabrene inhibits the reaction [[FGFR3 protein affects estrogen secretion] which results in increased secretion of Estradiol], in Lung, Cell Line, Tumor (PMID 38517198)
- [Glyphosate affects estrogen secretion] which results in increased secretion of Estradiol, in MCF-7 Cells, Extracellular Fluid (PMID 35457321)
- [Glyphosate affects estrogen secretion] which results in increased secretion of Estradiol, in Breast, Cell Line, Tumor, Extracellular Fluid (PMID 35457321)
- [imidacloprid affects estrogen secretion] which results in increased secretion of Estradiol, in MCF-7 Cells, Extracellular Fluid (PMID 35457321)
- [imidacloprid affects estrogen secretion] which results in increased secretion of Estradiol, in Breast, Cell Line, Tumor, Extracellular Fluid (PMID 35457321)
- Estradiol results in increased fatty acid biosynthetic process, in Hepatocytes, Cell Line, Transformed (PMID 27014939)
- Estradiol results in increased focal adhesion assembly, in Breast, Cell Line, Tumor (PMID 25096985)
- SHC1 protein affects the reaction [Estradiol results in increased focal adhesion assembly], in Breast, Cell Line, Tumor (PMID 25096985)
- Estradiol results in increased G1/S transition of mitotic cell cycle, in MCF-7 Cells (PMID 30684532)
- 4-(6-bromo-1,3-benzodioxol-5-yl)-3a,4,5,9b-3H-cyclopenta(c)quinoline inhibits the reaction [[Estradiol affects mitotic cell cycle process] which results in decreased G2/M transition of mitotic cell cycle], in Uterus, Cell Line, Tumor (PMID 31468104)
- ESR1 protein alternative form affects the reaction [[Estradiol affects mitotic cell cycle process] which results in decreased G2/M transition of mitotic cell cycle], in Uterus, Cell Line, Tumor (PMID 31468104)
- [Estradiol affects mitotic cell cycle process] which results in decreased G2/M transition of mitotic cell cycle, in Uterus, Cell Line, Tumor (PMID 31468104)
- [Estradiol results in increased negative regulation of mitotic cell cycle] which results in decreased G2/M transition of mitotic cell cycle, in Spleen, Lymphocytes, Cell Line (PMID 32910239)
- Estradiol affects glucose transmembrane transport, in Ovary, Cell Line, Tumor (PMID 37080528)
- [Estradiol affects glucose transmembrane transport] which results in decreased uptake of Glucose, in Ovary, Cell Line, Tumor (PMID 37080528)
- Estradiol inhibits the reaction [Tamoxifen results in decreased glycolytic process], in Mammary Glands, Human, Cell Line, Tumor (PMID 1525059)
- Estradiol results in increased hepatocyte proliferation, in Hepatocytes, Cells, Cultured (PMID 30641053)
- Estradiol results in increased histone acetylation, in MCF-7 Cells (PMID 25088689)
- KMT2D mutant form inhibits the reaction [Estradiol results in increased histone acetylation], in MCF-7 Cells (PMID 25088689)
- Estradiol results in decreased histone acetyltransferase activity, in MCF-7 Cells (PMID 30684530)
- Estradiol results in increased histone deacetylase activity, in MCF-7 Cells (PMID 30684530)
- sulforaphane inhibits the reaction [Estradiol results in increased histone deacetylase activity], in MCF-7 Cells (PMID 30684530)
- Estradiol results in decreased histone H3-K27 acetylation, in MCF-7 Cells (PMID 30684530)
- sulforaphane inhibits the reaction [Estradiol results in decreased histone H3-K27 acetylation], in MCF-7 Cells (PMID 30684530)
- Estradiol results in decreased histone H3-K4 acetylation, in MCF-7 Cells (PMID 30684530)
- sulforaphane inhibits the reaction [Estradiol results in decreased histone H3-K4 acetylation], in MCF-7 Cells (PMID 30684530)
- Estradiol results in increased histone H3-K4 trimethylation, in MCF-7 Cells (PMID 25088689, 27182052)
- KMT2D mutant form inhibits the reaction [Estradiol results in increased histone H3-K4 trimethylation], in MCF-7 Cells (PMID 25088689)
- Estradiol results in decreased histone H3-K9 acetylation, in MCF-7 Cells (PMID 30684530)
- sulforaphane inhibits the reaction [Estradiol results in decreased histone H3-K9 acetylation], in MCF-7 Cells (PMID 30684530)
- Estradiol results in increased import across plasma membrane, in Madin Darby Canine Kidney Cells (PMID 25844889)
- Estradiol results in increased intracellular estrogen receptor signaling pathway, in MCF-7 Cells (PMID 16204943, 33111528, 36513145)
- Fulvestrant inhibits the reaction [Estradiol results in increased intracellular estrogen receptor signaling pathway], in MCF-7 Cells (PMID 33111528)
- perfluorobutanesulfonic acid inhibits the reaction [Estradiol results in increased intracellular estrogen receptor signaling pathway], in MCF-7 Cells (PMID 33111528)
- perfluorobutyric acid inhibits the reaction [Estradiol results in increased intracellular estrogen receptor signaling pathway], in MCF-7 Cells (PMID 33111528)
- perfluorohexanesulfonic acid inhibits the reaction [Estradiol results in increased intracellular estrogen receptor signaling pathway], in MCF-7 Cells (PMID 33111528)
- perfluorooctane sulfonic acid inhibits the reaction [Estradiol results in increased intracellular estrogen receptor signaling pathway], in MCF-7 Cells (PMID 33111528)
- perfluoropentanoic acid inhibits the reaction [Estradiol results in increased intracellular estrogen receptor signaling pathway], in MCF-7 Cells (PMID 33111528)
- Benzo(a)pyrene inhibits the reaction [Estradiol inhibits the reaction [Oleic Acid results in increased lipid droplet formation]], in Hep G2 Cells (PMID 31730885)
- Estradiol inhibits the reaction [Oleic Acid results in increased lipid droplet formation], in Hep G2 Cells (PMID 31730885, 38191086)
- Estradiol analog results in decreased lipoprotein oxidation, in Plasma (PMID 11723413)
- Estradiol results in decreased lipoprotein oxidation, in Plasma (PMID 11723413)
- Estradiol results in increased mammary gland epithelial cell proliferation, in Mammary Glands, Human, Epithelial Cells (PMID 27601420)
- [Estradiol binds to and results in increased activity of ESR1 protein] which results in increased MAPK cascade, in Aorta, Muscle, Smooth, Vascular, Cells, Cultured (PMID 12967334)
- Estradiol results in increased MAPK cascade, in Aorta, Muscle, Smooth, Vascular, Cells, Cultured (PMID 12967334)
- Fulvestrant inhibits the reaction [Estradiol results in increased MAPK cascade], in Aorta, Muscle, Smooth, Vascular, Cells, Cultured (PMID 12967334)
- Estradiol results in increased micronucleus organization, in MCF-7 Cells (PMID 29362861)
- Estradiol results in increased micronucleus organization, in Breast, Cell Line, Tumor (PMID 29362861)
- Fulvestrant inhibits the reaction [Estradiol results in increased micronucleus organization], in MCF-7 Cells (PMID 29362861)
